Relations of Homo sapiens MIR221 in Comparative Toxicogenomics Database, through Pathway Commons

MIR221 is affected by 17beta-hydroxy-5alpha-androstan-3-one [PMID 25846647]; Arsenic [PMID 32525701]; Benzo[k]fluoranthene [PMID 23993976]; aristolochic acid A [PMID 33212167]; arsenite(3-) [PMID 22728250]; atorvastatin [PMID 25517390]; birabresib [PMID 30076183]; bisphenol A [PMID 28238728, 29275510, 32701268]; cadmium dichloride [PMID 24462979, 34905088]; cisplatin [PMID 24880025, 27392435, 28119452]; cyclosporin A [PMID 27989131]; deoxynivalenol [PMID 35090964]; diallyl trisulfide [PMID 23663050]; ezetimibe [PMID 25517390]; hydrogen peroxide [PMID 26339600]; isoprene [PMID 31765140]; mibolerone [PMID 25846647]; morphine [PMID 20564181]; paracetamol [PMID 27397436, 28545106, 29067470]; progesterone [PMID 22950660]; simvastatin [PMID 25517390]; sodium arsenite [PMID 32844245]; tetraphene [PMID 23993976]; zearalenone [PMID 35090964].